Relations of Homo sapiens TNRC6B in Comparative Toxicogenomics Database, through Pathway Commons
Gene-to-gene relations here were derived automatically, often by joining two papers through a shared chemical. They need not mean that one gene acts on the other.

TNRC6B has its expression controlled by INS [PMID 28628672]; NOG [PMID 27188386].
TNRC6B has its state changed by OGA.
TNRC6B is affected by (-)-epigallocatechin 3-gallate [PMID 22079256]; 3-isobutyl-1-methyl-7H-xanthine [PMID 28628672]; Aflatoxin B2 alpha [PMID 30157460]; Delta(9)-tetrahydrocannabinol [PMID 29691375]; FR900359 [PMID 37730182]; acrolein [PMID 32699268]; aflatoxin B1 [PMID 30157460]; alpha-pinene [PMID 32699268]; aristolochic acid A [PMID 33212167]; arsenite(3-) [PMID 23974009]; benzo[a]pyrene [PMID 20064835, 27901495]; benzo[e]pyrene [PMID 30157460]; bisphenol A [PMID 25181051, 26063408, 28628672, 29275510, 30816183, 31601247]; cadmium atom [PMID 23369406]; caffeine [PMID 35688186]; cisplatin [PMID 21791302]; copper(II) sulfate [PMID 19549813]; coumarin [PMID 35688186]; cyclosporin A [PMID 19770486, 25562108, 27989131]; dexamethasone [PMID 28628672]; dicrotophos [PMID 28302478]; dorsomorphin [PMID 27188386]; entinostat [PMID 27188386]; enzyme inhibitor [PMID 23301498]; folic acid [PMID 21867686, 25629700].
TNRC6B is affected by fulvestrant [PMID 31601247]; hydrogen peroxide [PMID 18951874]; indometacin [PMID 28628672]; levonorgestrel [PMID 19074003]; melphalan [PMID 22363485]; methapyrilene [PMID 30157460]; methotrexate [PMID 24449571]; ozone [PMID 32699268]; panobinostat [PMID 21791302]; paracetamol [PMID 21420995]; potassium chromate [PMID 22079256]; ribonucleotide; sunitinib [PMID 31533062]; testosterone undecanoate [PMID 19074003]; valproic acid [PMID 23179753, 26272509, 27188386, 28001369]; volatile organic compound [PMID 32699268]; vorinostat [PMID 27188386].